IK: innate immunity interactions
Curated in InnateDB. Organism: Homo sapiens.

- RNF2 interacts with IK (physical association). coimmunoprecipitation, epithelial cell, prostate gland, PMID 24457600; affinity chromatography technology, PMID 24457600